Pathway figure: G-protein-coupled receptor (GPCR) signaling pathway
Paper: Pituitary Tumorigenesis—Implications for Management. Rodanthi Vamvoukaki, et al. Medicina (Kaunas). 2023 Apr;59(4). PMC10145673, F1
Automatic matches of the figure's words to Homo sapiens gene names (unchecked): SRC, EGFR, AIP, MTOR, AHR, ARNT

Caption: G-protein-coupled receptor (GPCR) signaling pathway. Interaction with the aryl hydrocarbon receptor-interacting protein (AIP), epithelial growth factor receptor (EGFR), and receptor of tyrosine kinase (RTK) signaling pathways, MAPK/ERK and PI3K/Akt pathways. Ga, Gβ, and Gγ are the subunits of the GPCRs. IP3: inositol triphosphate, DAG: diacylglycerol, PKD: protein kinase D, PKC: protein kinase C, PKA: protein kinase A, PI3Kβ/γ: phosphoinositide-3-kinase, ERK: extracellular signal-regulated kinase, platelet activating factor 2 (PLA2), m TOR: mammalian target of rapamycin, PDE: phosphodiesterase, AhR: aryl hydrocarbon receptor, ARNT: aryl hydrocarbon nuclear translocator.
